# USP17
Organism: Homo sapiens
Source: UniProt family, subfamily

Members (21):
USP17L1, USP17L10, USP17L11, USP17L12, USP17L13, USP17L15, USP17L17, USP17L18, USP17L19, USP17L2, USP17L20, USP17L21, USP17L22, USP17L23, USP17L24, USP17L3, USP17L4, USP17L5, USP17L6P, USP17L7, USP17L8